Pathway figure: Emerging Mechanisms of Growth and Patterning Regulation by Dachsous and Fat Protocadherins
Paper: Emerging Mechanisms of Growth and Patterning Regulation by Dachsous and Fat Protocadherins. Artem Gridnev, et al. Front Cell Dev Biol. 2022;10:842593. PMC8967653, F1
Candidate Drosophila melanogaster genes, from OCR of the figure and alias matching: elgi, Fbxl7, dco, lft, vam, Pcp, wts, mnb, fj, app, hpo, sd, sav, yki, mats, Ret, Taz, wg
Candidate Homo sapiens genes, from OCR of the figure and alias matching: FBXL7, APP, RET, DCHS1, FAT4, MST1, TEAD1, TEAD2, TEAD4, TEAD3, WG, LATS2
Candidate Mus musculus genes, from OCR of the figure and alias matching: Fbxl7, tm, pcp, H2, Ds, App, Ret, Dchs1, Fat4, Mst1, Tead1, Tead2, Tead4, Tead3, Lats1, Lats2

Caption: Regulation of Hippo signaling and tissue growth by Fat signaling. (A) Schematic of the minimal Ds-Fat signaling and the Hippo pathway showing asymmetric localization of Fat (proximally), Ds, Dachs and Vam (distally) in the apical cortex. (B) Schematic depicting loss of Dachs and Vam polarity in fat mutants, and displacement of Dachs and Vam from the membrane to the cytoplasm by Fat overexpression or in app mutants. (C) Schematic showing the H (aa 4,733–4,900) and D (aa 4,975–4,993) regions of the Fat intracellular domain, locations of point mutations within the H region, and deletions within the H region that impair Hippo activity, including HM (4,834–4,899), PH (4,733–4,774), Hpo-N (4,775–4,836), Hpo-C (4,839–4,920), and H2 (4,719–4,900) (; ; ; ). (D) Schematic depicting the Drosophila larval wing disc with Wg and Dpp expression domains along the dorsoventral and anterior-posterior boundary respectively and progressive enlargement of the wing pouch by recruitment of non-wing cells at the periphery by a feed-forward mechanism mediated by Fat signaling (see description in main text). Arrows and block arrows indicate positive and negative regulation respectively. (E) Schematic showing the simplified mammalian Hippo signaling pathway and regulation of RET and Yap/Taz (through Amotl1) by Fat4. Hpo: Hippo; Sav: Salvador; Wts: Warts; Mats: MOB as tumor suppressor; Yki:Yorkie; Sd: Scalloped; Ds: Dachsous; Fj: Four jointed; Dco: Discs overgrown; Lft:Low fat; Vam: Vamana/Dlish; Ex: Expanded; App: Approximated; Elgi: Early girl; Riq: Riquiqui; and Mnb: Minibrain.
